L-tryptophan biosynthesis in Neisseria meningitidis serogroup C (strain 053442)

Class: Amino-acid biosynthesis

Sub-pathway: L-tryptophan from chorismate
Step 2 of 5: Anthranilate phosphoribosyltransferase, gene trpD (NMCC_0910), UniProt A9M4G6, EC 2.4.2.18
  N-(5-phospho-beta-D-ribosyl)anthranilate + diphosphate = 5-phospho-alpha-D-ribose 1-diphosphate + anthranilate [RHEA:11768]
  Cofactors: Mg(2+)
  Evidence for the pathway: by sequence model
Step 3 of 5: N-(5'-phosphoribosyl)anthranilate isomerase, gene trpF (NMCC_0646), UniProt A9M342, EC 5.3.1.24
  N-(5-phospho-beta-D-ribosyl)anthranilate = 1-(2-carboxyphenylamino)-1-deoxy-D-ribulose 5-phosphate [RHEA:21540]
  Evidence for the pathway: by sequence model
Step 5 of 5: Tryptophan synthase beta chain, gene trpB (NMCC_0658), UniProt A9M354, EC 4.2.1.20
  (1S,2R)-1-C-(indol-3-yl)glycerol 3-phosphate + L-serine = D-glyceraldehyde 3-phosphate + L-tryptophan + H2O [RHEA:10532]
  Cofactors: pyridoxal 5'-phosphate
  Function: The beta subunit is responsible for the synthesis of L-tryptophan from indole and L-serine.
  Evidence for the pathway: by sequence model
